EC 1.6.5.11: NADH dehydrogenase (quinone) (BRENDA)
Synonyms: D-diaphorase, dehydrogenase, reduced nicotinamide adenine dinucleotide (quinone), DPNH-menadione reductase, FMN-dependent NADH-quinone reductase, FMN-dependent NADH:quinone oxidoreductase, H+(NA+)-translocating NADH-quinone oxidoreductase, MmNQO, NADH-dependent 1,4-benzoquinone reductase, NADH-Q oxidoreductase, NADH-quinone oxidoreductase, NADH-quinone oxidoreductase-1, NADH-quinone oxidoreductases, NADH:menadione oxidoreductase, NADH:quinone oxidoreductase, NADH:ubiquinone oxidoreductase, NDH, NDH-1, NDH-2, NQR, NUO1, NUO10, NUO11, NUO12, NUO13, NUO14, NUO2, NUO3/NUO4, NUO5, NUO6, NUO7, NUO8, NUO9, PfNdh2, proton-translocating NADH-quinone oxidoreductase, type 2 NADH:quinone oxidoreductase complex, type II NADH oxidoreductase, type II NADH:menaquinone oxidoreductase, type II NADH:quinone oxidoreductase, WrbA
BRENDA pathways: oxidative phosphorylation
MetaCyc pathways: Fe(II) oxidation; NAD(P)/NADPH interconversion; NADH to cytochrome bd oxidase electron transfer I; NADH to cytochrome bd oxidase electron transfer II; NADH to cytochrome bo oxidase electron transfer I; NADH to cytochrome bo oxidase electron transfer II; aerobic respiration I (cytochrome c); aerobic respiration II (cytochrome c) (yeast); aerobic respiration III (alternative oxidase pathway); mitochondrial NADPH production (yeast); nitrate reduction VIIIb (dissimilatory)